A KEGG ortholog group

The ortholog described above: D-glucuronyl C5-epimerase
KEGG ortholog K29119
Symbol: agl32
EC: 5.1.3.-
